One subsystem of Ponce-de-Léon2013 - Genome scale metabolic model for Blattabacterium cuenoti (iMP240) (BioModels MODEL1311070000), a genome-scale metabolic model of Blattabacterium cuenoti: 2 reactions and 2 genes.

1. HCO3 equilibration reaction (spontaneus), EC 4.2.1.1
   CO2_CO2 + H2O_H2O <=> H+_H + Bicarbonate_CHO3  (cytosol)

2. urease, EC 3.5.1.5
   2 H+_H + H2O_H2O + Urea_CH4N2O => CO2_CO2 + 2 Ammonium_H4N  (cytosol)
   Genes: BLBBGE_502 and BLBBGE_503

Subsystem: Other function